# ARFIP1
Organism: Homo sapiens
Identifier: P53367
Protein name: Arfaptin-1

Regulation collected from pathway and interaction resources:
1. PRKD1 (Serine/threonine-protein kinase D1) activates ARFIP1 [HPRD, PhosphoSite, REACH, RLIMS-P, SIGNOR, iPTMnet, phosphoELM; PMID 25789876, 22981988, 23695357]
2. PRKD2 (Serine/threonine-protein kinase D2) acts on ARFIP1 [PhosphoSite; PMID 23695357]
3. Phosphorylation at Ser100 by PRKD2 [PhosphoSite]
4. Phosphorylation at Ser132 by PRKD1 [HPRD, PhosphoSite, REACH, RLIMS-P, SIGNOR, phosphoELM; PMID 22981988, 23695357, 25789876]
5. Binding partners, no direction known: ARF3 [BioGRID, HINT, HPRD, Lit-BM-17, SPIKE; PMID 10413101, 22981988, 9038142, 16713569]; ARFIP2 [HINT, HuRI, IntAct; PMID 33961781, 35271311, 32296183]; ARL1 [HINT, IntAct; PMID 22981988, 35271311]

Intercellular roles and location: intracellular